Parageobacillus thermoglucosidasius NCIMB 11955 genome-scale model (BioModels BIOMD0000001084): 00330 - Arginine and proline metabolism
Organism: Parageobacillus thermoglucosidasius
23 reactions and 33 genes.

- S-Adenosyl-L-methionine + H+ -> CO2 + S-Adenosylmethioninamine in the cytosol. S-adenosyl-L-methionine carboxy-lyase [(5-deoxy-5-adenosyl)(3-aminopropyl)methylsulfonium-forming] (EC 4.1.1.50), encoded by RTMO05019.
- Putrescine + S-Adenosylmethioninamine -> 5'-Methylthioadenosine + Spermidine + H+ in the cytosol. S-adenosylmethioninamine:putrescine 3-aminopropyltransferase (EC 2.5.1.16), encoded by RTMO02500 or RTMO00998.
- Spermidine + S-Adenosylmethioninamine -> 5'-Methylthioadenosine + Spermine + H+ in the cytosol. S-adenosylmethioninamine:spermidine 3-aminopropyltransferase (EC 2.5.1.22), encoded by RTMO02500 or RTMO00998.
- 2-Oxoglutarate + L-Aspartate <-> L-Glutamate + Oxaloacetate in the cytosol. L-Aspartate:2-oxoglutarate aminotransferase (EC 2.6.1.1), encoded by RTMO03310 or RTMO04309.
- ATP + L-Glutamate + H+ -> ADP + L-Glutamyl in the cytosol. ATP:L-glutamate 5-phosphotransferase (EC 2.7.2.11), encoded by RTMO01984.
- NADPH + L-Glutamyl -> L-Glutamate 5-semialdehyde + NADP+ + Orthophosphate in the cytosol. L-glutamate-5-semialdehyde:NADP+ 5-oxidoreductase (phosphorylating) (EC 1.2.1.41), encoded by RTMO02636.
- Water + NAD+ + L-Glutamate 5-semialdehyde -> L-Glutamate + NADH + 2 H+ in the cytosol. L-glutamate gamma-semialdehyde:NAD+ oxidoreductase (EC 1.2.1.88), encoded by RTMO00400.
- 2-Oxoglutarate + L-Ornithine <-> L-Glutamate + L-Glutamate 5-semialdehyde in the cytosol. L-Ornithine:2-oxo-acid aminotransferase (EC 2.6.1.13), encoded by RTMO02760.
- L-Glutamate 5-semialdehyde -> Water + H+ + (S)-1-Pyrroline-5-carboxylate in the cytosol. L-glutamate 5-semialdehyde dehydratase (spontaneous), encoded by RTMO05954.
- 2 Water + NAD+ + (S)-1-Pyrroline-5-carboxylate -> L-Glutamate + NADH + H+ in the cytosol. (S)-1-pyrroline-5-carboxylate:NAD+ oxidoreductase (EC 1.5.1.12, 1.2.1.88), encoded by RTMO00400.
- NADPH + H+ + (S)-1-Pyrroline-5-carboxylate -> L-Proline + NADP+ in the cytosol. L-Proline:NADP+ 5-oxidoreductase (EC 1.5.1.2), encoded by RTMO01118.
- Menaquinone + L-Proline -> Menaquinol + (S)-1-Pyrroline-5-carboxylate in the cytosol. L-proline:quinone oxidoreductase (EC 1.5.5.2), encoded by RTMO05974. Closed in the default model.
- Water + L-Arginine -> L-Ornithine + Urea in the cytosol. L-Arginine amidinohydrolase (EC 3.5.3.1), encoded by RTMO03233.
- L-Arginine + H+ -> CO2 + Agmatine in the cytosol. L-arginine carboxy-lyase (agmatine-forming) (EC 4.1.1.19), encoded by RTMO02919 or RTMO02204.
- Water + Agmatine -> Putrescine + Urea in the cytosol. Agmatine amidinohydrolase (EC 3.5.3.11), encoded by RTMO00999 or RTMO01692.
- Putrescine + Pyruvate <-> 4-Aminobutanal + L-Alanine in the cytosol. putrescine:pyruvate aminotransferase (EC 2.6.1.113), encoded by RTMO02555 or RTMO03134 or RTMO01478 or RTMO03129 or RTMO00859.
- Water + 4-Aminobutanal + NADP+ -> 4-Aminobutanoate + NADPH + 2 H+ in the cytosol. 4-Aminobutyraldehyde:NAD+ oxidoreductase (EC 1.2.1.3), encoded by RTMO03923 or RTMO02577 or RTMO02613 or RTMO03151 or RTMO02625 or RTMO01884 or RTMO00551.
- Water + NAD+ + 4-Aminobutanal -> 4-Aminobutanoate + NADH + 2 H+ in the cytosol. 4-aminobutyraldehyde:NAD+ oxidoreductase (EC 1.2.1.19, 1.2.1.3, 1.2.1.-), encoded by RTMO02577 or RTMO03535 or RTMO02613 or RTMO03923 or RTMO01884 or RTMO02625 or RTMO03151 or RTMO01301 or RTMO00551.
- Water + NAD+ + Acetaldehyde -> Acetate + NADH + 2 H+ in the cytosol. Acetaldehyde:NAD+ oxidoreductase (EC 1.2.1.3), encoded by RTMO02613 or RTMO03923 or RTMO02577 or RTMO02625 or RTMO03151 or RTMO00551 or RTMO01884.
- D-Alanine + 2-Oxoglutarate -> D-Glutamate + Pyruvate in the cytosol. D-Alanine:2-oxoglutarate aminotransferase (EC 2.6.1.21), encoded by RTMO04036 or RTMO01867.
- D-Phenylalanine + 2-Oxoglutarate <-> Phenylpyruvate + D-Glutamate in the cytosol. D-Phenylalanine:2-oxoglutarate aminotransferase (EC 2.6.1.21), encoded by RTMO04036 or RTMO01867.
- Water + NAD+ + D-Glyceraldehyde <-> D-Glycerate + NADH + 2 H+ in the cytosol. D-Glyceraldehyde:NAD+ oxidoreductase (EC 1.2.1.3), encoded by RTMO02625 or RTMO02613 or RTMO01884 or RTMO03151 or RTMO00551 or RTMO03923 or RTMO02577.
- Water + (S)-Methylmalonate semialdehyde + NAD+ -> Methylmalonate + NADH + H+ in the cytosol. (S)-Methylmalonate semialdehyde:NAD+ oxidoreductase (EC 1.2.1.3), encoded by RTMO03151 or RTMO00551 or RTMO03923 or RTMO02577 or RTMO02625 or RTMO02613 or RTMO01884.

Genes: RTMO05019, RTMO01984, RTMO00400, RTMO03310, RTMO04309, RTMO03233, RTMO02919, RTMO02204, RTMO02760, RTMO02613, RTMO03923, RTMO02577, RTMO02625, RTMO03151, RTMO00551, RTMO01884, RTMO04036, RTMO01867, RTMO02555, RTMO03134, RTMO01478, RTMO03129, RTMO00859, RTMO00999, RTMO01692, RTMO01118, RTMO02500, RTMO00998, RTMO03535, RTMO01301, RTMO02636, RTMO05954, RTMO05974